1-(4-amino-2-methylpyrimid-5-ylmethyl)-3-(beta-hydroxyethyl)-2-methylpyridinium-bromide aminohydrolase
KEGG reaction R04641

[Equation]
1-(4-Amino-2-methylpyrimid-5-ylmethyl)-3-(beta-hydroxyethyl)-2-methylpyridinium bromide + H2O <=> 1-(4-Hydroxy-2-methylpyrimid-5-ylmethyl)-3-(beta-hydroxyethyl)-2-methylpyridinium bromide + Ammonia

[Compounds]
- H2O (C00001, H2O)
- Ammonia (C00014, NH3)
- 1-(4-Amino-2-methylpyrimid-5-ylmethyl)-3-(beta-hydroxyethyl)-2-methylpyridinium bromide (C04905, C14H19N4O. Br)
- 1-(4-Hydroxy-2-methylpyrimid-5-ylmethyl)-3-(beta-hydroxyethyl)-2-methylpyridinium bromide (C04908, C14H18N3O2. Br)

[Substrate-product pairs]
- 1-(4-Amino-2-methylpyrimid-5-ylmethyl)-3-(beta-hydroxyethyl)-2-methylpyridinium bromide / 1-(4-Hydroxy-2-methylpyrimid-5-ylmethyl)-3-(beta-hydroxyethyl)-2-methylpyridinium bromide (RC01168)

[Enzymes]
- pyrithiamine deaminase (EC 3.5.4.20)

[Cross-references]
- RHEA: 14540
